Regulon: AmtR regulon
Organism: Rhodococcus sp. RHA1
Source: RegPrecise 3
Regulator type: Transcription factor
Regulation mode: repressor
Size: 1 genes in 1 operons
Method: comparative genomics reconstruction; positions are relative to the first gene's start codon
Biological process: Nitrogen metabolism
Effector: GlnK-AMP, signal transduction protein
Regulator family: TetR
Regulator locus tag: RHA1_ro06918
Regulog: AmtR - Nocardiaceae

Regulated operons:
Operon amtR
  Site: AATATCTGTCGCTCGATAGTTTTC at -170 (score 7)
  amtR (RHA1_ro06918): Transcriptional regulator of urea utilization, TetR family
